Left side:
- (24S)-hydroxycholesterol [(24S)-24-hydroxycholesterol]: CHEBI:34310; formula C27H46O2, charge 0; SMILES CC(C)[C@@H](O)CC[C@@H](C)[C@H]1CC[C@H]2[C@@H]3CC=C4C[C@@H](O)CC[C@]4(C)[C@H]3CC[C@]12C
- 3'-phosphoadenylyl sulfate [3'-phosphonato-5'-adenylyl sulfate(4−)]: CHEBI:58339; formula C10H11N5O13P2S, charge -4; SMILES Nc1ncnc2c1ncn2[C@@H]1O[C@H](COP(=O)([O-])OS(=O)(=O)[O-])[C@@H](OP(=O)([O-])[O-])[C@H]1O
Right side:
- (24S)-hydroxycholesterol 3-sulfate [(24S)-hydroxycholesterol 3-sulfate(1−)]: CHEBI:136567; formula C27H45O5S, charge -1; SMILES CC(C)[C@@H](O)CC[C@@H](C)[C@H]1CC[C@H]2[C@@H]3CC=C4C[C@@H](OS(=O)(=O)[O-])CC[C@]4(C)[C@H]3CC[C@]12C
- adenosine 3',5'-bisphosphate [adenosine 3',5'-bismonophosphate(4−)]: CHEBI:58343; formula C10H11N5O10P2, charge -4; SMILES Nc1ncnc2c1ncn2[C@@H]1O[C@H](COP(=O)([O-])[O-])[C@@H](OP(=O)([O-])[O-])[C@H]1O
- H(+) [hydron]: CHEBI:15378; formula H, charge 1; SMILES [H+]
Reaction SMILES (left to right): [H][C@@]12C/C=C3/C[C@@H](O)CC[C@]3(C)[C@@]1([H])CC[C@@]1(C)[C@@]2([H])CC[C@]1([H])[C@H](C)CC[C@H](O)C(C)C.NC1=NC=NC2=C1N=CN2[C@@H]1O[C@H](COP(=O)([O-])OS(=O)(=O)[O-])[C@@H](OP(=O)([O-])[O-])[C@H]1O>>[H][C@@]12C/C=C3/C[C@@H](OS(=O)(=O)[O-])CC[C@]3(C)[C@@]1([H])CC[C@@]1(C)[C@@]2([H])CC[C@]1([H])[C@H](C)CC[C@H](O)C(C)C.NC1=NC=NC2=C1N=CN2[C@@H]1O[C@H](COP(=O)([O-])[O-])[C@@H](OP(=O)([O-])[O-])[C@H]1O.[H+]
Status: approved, chemically balanced.

Enzymes curated in Swiss-Prot (10 proteins, 6 organisms):
- Homo sapiens (Human): SULT2B1, Sulfotransferase 2B1 (O00204; physiological direction left-to-right; experimental; PMID:19589875); SULT1E1, Sulfotransferase 1E1 (P49888; physiological direction left-to-right; experimental; PMID:19589875); SULT2A1, Sulfotransferase 2A1 (Q06520; physiological direction left-to-right; experimental; PMID:19589875)
- Bos taurus (Bovine): SULT1E1, Sulfotransferase 1E1 (P19217; physiological direction left-to-right; by similarity)
- Cavia porcellus (Guinea pig): SULT1E1, Sulfotransferase 1E1 (P49887; physiological direction left-to-right; by similarity)
- Macaca fascicularis (Crab-eating macaque) (Cynomolgus monkey): SULT2A1, Sulfotransferase 2A1 (P52842; physiological direction left-to-right; by similarity)
- Mus musculus (Mouse): Sult1e1, Sulfotransferase 1E1 (P49891; physiological direction left-to-right; by similarity); Sult2a1, Sulfotransferase 2A1 (P52843; physiological direction left-to-right; by similarity)
- Rattus norvegicus (Rat): Sult2a1, Sulfotransferase 2A1 (P15709; physiological direction left-to-right; by similarity); Sult1e1, Sulfotransferase 1E1 (P52844; physiological direction left-to-right; by similarity)

Literature: PMID:19589875

These participants make up RHEA:52348: (24S)-hydroxycholesterol + 3'-phosphoadenylyl sulfate = (24S)-hydroxycholesterol 3-sulfate + adenosine 3',5'-bisphosphate + H(+)
